Pik3c3, phosphatidylinositol 3-kinase, catalytic subunit type 3 (Rattus norvegicus)
============================================================

Lipid-related gene in the LIPID MAPS Proteome Database (LMP012726). Gene ID 65052. UniProt O88763.

Map Location: 18p12
EC Number: 2.7.1.137
Summary: activation and intracellular signaling mediates leukotriene B4-induced chemotaxis, generation of reactive oxygen species, and degranulation [RGD, Feb 2006]
Catalytic Activity: ATP + 1-phosphatidyl-1D-myo-inositol = ADP + 1-phosphatidyl-1D-myo-inositol 3-phosphate.
Cofactor: Name=Mn(2+); Xref=ChEBI:CHEBI:29035; Evidence= ;
Function: Catalytic subunit of the PI3K complex that mediates formation of phosphatidylinositol 3-phosphate which plays a key role in initiation and maturation of autophagosomes. Involved in the transport of lysosomal enzyme precursors to lysosomes. Required for the abcission step in cytokinesis. Required for transport from early to late endosomes (By similarity)
Similarity: Belongs to the PI3/PI4-kinase family
Similarity: Contains 1 C2 PI3K-type domain. {ECO:0000255 PROSITE- ProRule:PRU00880}.
Similarity: Contains 1 PI3K/PI4K domain. {ECO:0000255 PROSITE- ProRule:PRU00269}.
Similarity: Contains 1 PIK helical domain. {ECO:0000255 PROSITE- ProRule:PRU00878}.
Subcellular Location: Midbody . Late endosome . Note=Localizes also to discrete punctae along the ciliary axoneme and to the base of the ciliary axoneme
Subunit: Heterodimer. This subunit, part of a complex composed of regulatory and catalytic subunits, associates with regulatory subunit PIK3R4. Interacts with AMBRA1 (By similarity). Forms a complex with BECN1, PIK3R4 and either UVRAG and KIAA0226/Rubicon, or with ATG14. In this complex, presence of UVRAG and ATG14 are mutually exclusive (By similarity). Part of a complex composed of PIK3R4 and PIK3CB (By similarity). Interacts with RAB7A in the presence of PIK3R4. Interacts with BECN1P1/BECN2 (By similarity)
KEGG pathways: Inositol phosphate metabolism; Metabolic pathways; Phagosome; Phosphatidylinositol signaling system; Regulation of autophagy; Tuberculosis
Reactome pathways: IGF1R signaling cascade; Immune System; Innate Immune System; Insulin receptor signalling cascade; IRS-mediated signalling; IRS-related events; IRS-related events triggered by IGF1R; Metabolism; Metabolism of lipids and lipoproteins; Phospholipid metabolism; PI3K Cascade; PI Metabolism; Signaling by Insulin receptor; Signaling by Type 1 Insulin-like Growth Factor 1 Receptor (IGF1R); Signal Transduction; Synthesis of PIPs at the early endosome membrane; Synthesis of PIPs at the Golgi membrane; Synthesis of PIPs at the late endosome membrane; Toll Like Receptor 9 (TLR9) Cascade; Toll-Like Receptors Cascades
GO function: 1-phosphatidylinositol-3-kinase activity (IDA); ATP binding (IEA); phosphatidylinositol 3-kinase activity (IMP); protein kinase activity (IEA)
GO process: autophagic vacuole assembly (IMP); cytokinesis (ISS); early endosome to late endosome transport (ISS); endosome organization (IMP); phosphatidylinositol-3-phosphate biosynthetic process (IDA); phosphatidylinositol-mediated signaling (IDA); protein processing (IMP); regulation of protein secretion (IMP); response to leucine (IEP)
GO component: axoneme (ISS); late endosome (ISS); midbody (ISS); phagocytic vesicle (IEA); phosphatidylinositol 3-kinase complex (IBA)
Domains: Armadillo-type fold; C2 domain; Phosphatidylinositol 3-/4-kinase, catalytic domain; Phosphatidylinositol 3-kinase, C2 domain; Phosphatidylinositol 3-kinase, Vps34 type; Phosphatidylinositol 3/4-kinase, conserved site; Phosphatidylinositol Kinase; Phosphoinositide 3-kinase, accessory (PIK) domain; Protein kinase-like domain